Caption: Role of chemotherapy-induced cancer-associated fibroblast (CAF) in transforming partially transformed epithelial cells into second primary cancers (SPCs). In CAF-contacting partially transformed epithelial cells, pathways such as Shh, Wnt, and STAT3 involved in stem/progenitor cell renewal, metabolism, metastasis, and drug resistance may be activated. CAFs also produce metabolites like lactate, ketones, glutamine, fatty acids, and cysteine that fuel epithelial cell SPC transformation
Paper: Decoding the mechanisms behind second primary cancers. Meiyuan Zeng, et al. J Transl Med. 2025;23(NA). PMC11762917, F2
Pathway figure: Chemotherapy-induced cancer-associated fibroblast (CAF) in transforming partially transformed epithelial cells into second primary cancers (SPCs)
